# Exostosin-like 1 (gene EXTL1, UniProt Q92935, HMDBP01703, locus 1p36.1); also called Exostosin-L, Glucuronosyl-N-acetylglucosaminyl-proteoglycan 4-alpha-N-acetylglucosaminyltransferase, Multiple exostosis-like protein

Organism: Homo sapiens
Type: enzyme
EC: 2.4.1.224
Location: Endoplasmic reticulum membrane; Single-pass type II membrane protein
General function: Involved in glucuronosyl-N-acetylglucosaminyl-proteogly
Specific function: Probable glycosyltransferase (By similarity).
Domains: Exostosin (PF03016), Glyco_transf_64 (PF09258)

## Reactions
Uridine diphosphate-N-acetylglucosamine + beta-D-glucuronosyl-(1->4)-N-acetyl-alpha-D-glucosaminyl-proteoglycan = Uridine 5'-diphosphate + N-acetyl-alpha-D-glucosaminyl-(1->4)-beta-D-glucuronosyl-(1->4)-N-acetyl-alpha-D-glucosaminyl-proteoglycan (experimental data)
UDP-N-acetyl-D-glucosamine+ = UDP+ (experimental data; R05936)

## Associated metabolites
Uridine diphosphate-N-acetylglucosamine; Uridine 5'-diphosphate

## Pathways
Glycosaminoglycan biosynthesis - heparan sulfate / heparin (map00534); protein glycosylation

## Gene Ontology
Biological process: skeletal system development; protein glycosylation
Cellular component: intrinsic to endoplasmic reticulum membrane; integral to membrane
Component: cell part; membrane; membrane part; intrinsic to membrane; intrinsic to endoplasmic reticulum membrane; intrinsic to organelle membrane
Function: transferase activity; transferase activity, transferring glycosyl groups; transferase activity, transferring hexosyl groups; catalytic activity
Molecular function: glucuronosyl-N-acetylglucosaminyl-proteoglycan 4-alpha-N-acetylglucosaminyltransferase activity

## References
PMID 15489334, PMID 16710414, PMID 10480354, PMID 9037597, PMID 10575224